Organism: Homo sapiens
Source: OmniPath curated transcription factor targets

Targets, with the resources that list them (4):
- EPHB2 (EPH receptor B2): KEGG
- GSK3B (glycogen synthase kinase 3 beta): KEGG
- MAPK1 (mitogen-activated protein kinase 1): KEGG
- MTOR (mechanistic target of rapamycin kinase): KEGG

Transcription factor: IGF1 (insulin like growth factor 1)
